Possible Homo sapiens genes, matched automatically to the figure's text: CS, RBL2, TNF, FAS, MMP14, CXCL3, BNIP3, ZFP36, BIRC2, FADD, SOCS3, BCL6, JUNB, FOXD4, GABARAP, BIRC3, CEBPB, RELA, XIAP, MYBL2, BTRC, CXCL6, BCL3, HLA-E, PIGS, FBXW11, MAP2K2, ATG12

Caption: Herb-KEGG pathway interaction network and GO enrichment analysis. (A,B), KEGG interaction network of the seven herbs in DU145 and PC3 cells, respectively. Grey lines represent the interactions among pathways. (FL, Fuling; MDP, Mudanpi; BGZ, Buguzhi; GZ, Guizhi; GSB, Gusuibu; CS, Chishao; TR, Taoren). (C), Venn diagram of hub pathways shared by DU145 and PC3 cells. (D), Interaction network analysis of hub pathways and targets. Red represents the top 20 hub targets with the highest degree scores. Grey lines represent the relationships among pathways and genes. (E,F), GO enrichment analysis of DEGs in MGFD in DU145 and PC3 cells. BP, Biological Process. CC, Cellular Component. MF, Molecular Function
Paper: Large-Scale Transcriptome Profiling and Network Pharmacology Analysis Reveal the Multi-Target Inhibitory Mechanism of Modified Guizhi Fuling Decoction in Prostate Cancer Cells. Guochen Zhang, et al. Pharmaceuticals (Basel). 2025 Sep;18(9). PMC12472799, F5
Pathway figure: Herb-KEGG pathway interaction network and GO enrichment analysis
